4,4'-isopropylidenediphenol dimethacrylate
Homo sapiens, Comparative Toxicogenomics Database, MeSH C002462

4,4'-isopropylidenediphenol dimethacrylate results in increased expression of protein:
- PGR (PMID 8919768)

Interactions in context:
- 4,4'-isopropylidenediphenol dimethacrylate inhibits the reaction [Metribolone results in increased activity of AR protein] (PMID 18324785)
- 4,4'-isopropylidenediphenol dimethacrylate promotes the reaction [ESR1 protein binds to ESR1 protein] (PMID 37696476)
- [Bisphenol A-Glycidyl Methacrylate co-treated with 4,4'-isopropylidenediphenol dimethacrylate co-treated with triethylene glycol dimethacrylate] results in increased activity of ESR1 protein (PMID 11145352)
- 4,4'-isopropylidenediphenol dimethacrylate promotes the reaction [ESR2 protein binds to ESR2 protein] (PMID 37696476)
- 4,4'-isopropylidenediphenol dimethacrylate binds to and results in increased activity of NR1I2 protein (PMID 20869355)
- 4,4'-isopropylidenediphenol dimethacrylate binds to and results in increased activity of NR1I3 protein alternative form (PMID 20869355)
- [4,4'-isopropylidenediphenol dimethacrylate co-treated with triethylene glycol dimethacrylate co-treated with Bisphenol A-Glycidyl Methacrylate co-treated with Benzoyl Peroxide] results in increased expression of PTGS2 mRNA (PMID 15264312)
- [4,4'-isopropylidenediphenol dimethacrylate co-treated with triethylene glycol dimethacrylate co-treated with Bisphenol A-Glycidyl Methacrylate co-treated with Benzoyl Peroxide] results in increased expression of PTGS2 protein (PMID 15264312)
